Simplified diagram of the JAK–STAT pathway
Current Research on the Control Mechanisms of Cell Survival and Proliferation as Potential Interaction Sites with Pentacyclic Triterpenoids in Ovarian Cancer. Arkadiusz Orchel, et al. Int J Mol Sci. 2025 Dec;26(23). PMC12691802, F9

Simplified diagram of the JAK–STAT pathway. Ligand binding to cytokine or growth factor receptors (e.g., ILs, IFNs, Epo, growth hormones) induces receptor dimerization and activates receptor-associated JAKs. Activated JAKs phosphorylate receptor tyrosine residues, creating docking sites for STAT proteins. Phosphorylated STATs dimerize via Src homology 2 (SH2) domains and translocate to the nucleus, where they bind DNA and regulate transcriptional programs controlling immunity, proliferation, and differentiation. The arrow indicates a stimulating effect. The lines ending with perpendicular bars indicate an inhibition

Text mining of the figure suggests these Homo sapiens genes: EPO, SOCS7, SOCS5, SOCS3, SOCS2, SOCS1
